Representation of the stress response induced by misreading tRNAs
Codon misreading tRNAs promote tumor growth in mice. Mafalda Santos, et al. RNA Biol. 2018;15(6):773-786. PMC6152441, Figure 8

Representation of the stress response induced by misreading tRNAs. The mutant misreading tRNAs expressed in NIH3T3 cells exposed to microenvironment stimuli in vivo induce ER stress and activation of the Akt pathway. These events lead to UPR activation, increasing the cells capacity to thrive under stress. In tRNASer(Ala) expressing cells where eIF2α-P is downregulated by upregulation of PP1α catalytic subunit there is derepression of protein synthesis which accelerates tumor growth. On the other hand, tRNASer(Leu) show downregulation of ERK2, which has been correlated with decreased cellular proliferation, leading to slow tumor growth. Adapted from Servier Medical Art collection (http://www.servier.com).

Candidate Homo sapiens genes, from OCR of the figure and alias matching: GJA1, AKT2, FASTK, AKT3, MAPK1, AKT1
